Reaction: FADH2 (MNXM1105762) + alpha-L-sorbopyranose (MNXM1364097) + 2 H(+) (MNXM1) = FAD (MNXM1364149) + D-sorbitol (MNXM736685)
Mass and charge balanced.

The same reaction in each source database:
- KEGG: D-Sorbitol + FAD <=> FADH2 + L-Sorbose
- ModelSEED: FAD + Sorbitol = L-Sorbose + FADH2

Names: D-sorbitol:(acceptor) 1-oxidoreductase; D-Sorbitol:(acceptor) 1-oxidoreductase; R02925; D-sorbitol dehydrogenase (acceptor)
EC numbers: 1.1.99.21 (D-sorbitol dehydrogenase (acceptor))
Source identifiers: KEGG R02925, ModelSEED rxn02092
MetaNetX MNXR192040
